ModelSEED biochemistry: compounds

N(beta)-acetylstreptothricin D (cpd38101): formula C33H64N12O11, charge 4; SMILES CC(=O)N[C@@H](CCCNC(=O)C[C@@H]([NH3+])CCCNC(=O)C[C@@H]([NH3+])CCC[NH3+])CC(=O)N[C@@H]1[C@H](O)[C@@H](OC(N)=O)[C@@H](CO)O[C@H]1NC1=[NH+][C@@H]2[C@H](O)CNC(=O)[C@H]2N1; InChIKey WPMGFKKSCCXUAK-YFZUDYRPSA-R; ChEBI 141396; reaction: Acetyl-CoA + streptothricin D <=> CoA + H+ + N(beta)-acetylstreptothricin D (rxn54198)
2-thiocytidine 5'-monophosphate residue (cpd38105): formula C9H11N3O6PR2S, charge -1; SMILES *O[C@H]1[C@@H](O)[C@H](n2ccc(N)nc2=S)O[C@@H]1COP(*)(=O)[O-]; ChEBI 141453
2-hydroxy-5-oxoproline (cpd38107): formula C5H6NO4, charge -1; SMILES O=C1CCC(O)(C(=O)[O-])N1; InChIKey XWXRVFUXLXYGHK-UHFFFAOYSA-M; ChEBI 141483; reaction: 2-Oxoglutaramate <=> 2-hydroxy-5-oxoproline (rxn54225)
2-(9Z-octadecenoyl)-sn-glycero-3-phospho-(1'-sn-glycerol) (cpd38108): formula C24H46O9P, charge -1; SMILES CCCCCCCC/C=C\CCCCCCCC(=O)O[C@H](CO)COP(=O)([O-])OC[C@@H](O)CO; InChIKey UJUVFUFXJONDDC-SNZQZGEVSA-M; synonyms 2-acyl-sn-glycero-3-phosphoglycerol (n-C18:1); 2-oleoyl-sn-glycero-3-phosphoglycerol; 2-oleoyl-lysophosphatidylglycerol; LPG(0:0/18:1(9Z)); MetaCyc CPD0-2229; ChEBI 141490; reaction: 1-octadecanoyl-2-(9Z-octadecenoyl)-sn-glycero-3-phospho-(1'-sn-glycerol) + N-(acetyl)-sphing-4-enine <=> 2-(9Z-octadecenoyl)-sn-glycero-3-phospho-(1'-sn-glycerol) + 1-octadecanoyl-N-(acetyl)-sphing-4-enine (rxn54230)
(3S)-3-hydroxy-L-lysine residue (cpd38109): formula C6H14N2O2R2, charge 2; SMILES *[NH2+][C@H](C(*)=O)[C@@H](O)CCC[NH3+]; synonyms a [protein]-(3S)-3-hydroxy-L-lysine; MetaCyc Protein-3S-hydroxy-L-lysine; ChEBI 141492; reaction: O2 + 2-Oxoglutarate + Protein-L-lysine <=> CO2 + Succinate + (3S)-3-hydroxy-L-lysine residue (rxn59804)
4-hydroxy-L-lysine residue (cpd38110): formula C6H14N2O2R2, charge 2; SMILES *[NH2+][C@@H](CC(O)CC[NH3+])C(*)=O; ChEBI 141495
(3S)-3-hydroxy-N(6),N(6),N(6)-trimethyl-L-lysine (cpd38111): formula C9H21N2O3, charge 1; SMILES C[N+](C)(C)CCC[C@H](O)[C@H]([NH3+])C(=O)[O-]; InChIKey ZRJHLGYVUCPZNH-YUMQZZPRSA-O; ChEBI 141499; reaction: O2 + 2-Oxoglutarate + N6,N6,N6-Trimethyl-L-lysine => CO2 + Succinate + (3S)-3-hydroxy-N(6),N(6),N(6)-trimethyl-L-lysine (rxn48888)
N(omega)-(1-hydroxy-2-oxoethyl)-L-arginine residue (cpd38112): formula C8H16N4O3R2, charge 2; SMILES *[NH2+][C@@H](CCC[NH+]=C(N)NC(=O)CO)C(*)=O; ChEBI 141553
N(6)-(1-hydroxy-2-oxoethyl)-L-lysine residue (cpd38113): formula C8H15N2O3R2, charge 1; SMILES *[NH2+][C@@H](CCCCNC(=O)CO)C(*)=O; ChEBI 141554
S-(1-hydroxy-2-oxoethyl)-L-cysteine residue (cpd38114): formula C5H8NO3R2S, charge 1; SMILES *[NH2+][C@@H](CSC(=O)CO)C(*)=O; ChEBI 141555
N(2)-(1-hydroxy-2-oxopropyl)-dGMP residue (cpd38123): formula C13H15N5O8PR2, charge -1; SMILES *O[C@H]1C[C@H](n2cnc3c(=O)[nH]c(NC(=O)C(C)O)nc32)O[C@@H]1COP(*)(=O)[O-]; ChEBI 141578
N(2)-(1-hydroxy-2-oxoethyl)-dGMP residue (cpd38124): formula C12H13N5O8PR2, charge -1; SMILES *O[C@H]1C[C@H](n2cnc3c(=O)[nH]c(NC(=O)CO)nc32)O[C@@H]1COP(*)(=O)[O-]; ChEBI 141579
N(2)-(1-hydroxy-2-oxopropyl)-GMP residue (cpd38125): formula C13H15N5O9PR2, charge -1; SMILES *O[C@H]1[C@@H](O)[C@H](n2cnc3c(=O)[nH]c(NC(=O)C(C)O)nc32)O[C@@H]1COP(*)(=O)[O-]; ChEBI 141580
N(2)-(1-hydroxy-2-oxoethyl)-GMP residue (cpd38126): formula C12H13N5O9PR2, charge -1; SMILES *O[C@H]1[C@@H](O)[C@H](n2cnc3c(=O)[nH]c(NC(=O)CO)nc32)O[C@@H]1COP(*)(=O)[O-]; ChEBI 141581
cytidine 3'-phospho-5'-diphosphoramidate (cpd38129): formula C9H13N4O13P3, charge -4; SMILES Nc1ccn([C@@H]2O[C@H](COP(=O)([O-])OP(N)(=O)[O-])[C@@H](OP(=O)([O-])[O-])[C@H]2O)c(=O)n1; InChIKey IBTJOXBAHPGOJB-XVFCMESISA-J; MetaCyc CPD-21618; ChEBI 141584; reaction: ATP + cytidine 5'-diphosphoramidate <=> ADP + H+ + cytidine 3'-phospho-5'-diphosphoramidate (rxn54271)
N-terminal L-Asp-L-Asp-L-Asp residue (cpd38130): formula C12H14N3O9R, charge -2; SMILES *C(=O)[C@H](CC(=O)[O-])NC(=O)[C@H](CC(=O)[O-])NC(=O)[C@@H]([NH3+])CC(=O)[O-]; synonyms an N-terminal L-aspartyl-L-aspartyl-L-aspartyl-[actin]; MetaCyc Actin-With-N-Terminal-DDD; ChEBI 141602; reaction: Acetyl-CoA + N-terminal L-Asp-L-Asp-L-Asp residue <=> CoA + H+ + N-terminal N-acetyl-L-Asp-L-Asp-L-Asp residue (rxn58061)
N-terminal L-Glu-L-Glu-L-Glu residue (cpd38131): formula C15H20N3O9R, charge -2; SMILES *C(=O)[C@H](CCC(=O)[O-])NC(=O)[C@H](CCC(=O)[O-])NC(=O)[C@@H]([NH3+])CCC(=O)[O-]; synonyms an N-terminal L-glutamyl-L-glutamy-L-glutamy-[actin]; MetaCyc Actin-With-N-Terminal-EEE; ChEBI 141603; reaction: Acetyl-CoA + N-terminal L-Glu-L-Glu-L-Glu residue <=> CoA + H+ + N-terminal N-acetyl-L-Glu-L-Glu-L-Glu residue (rxn59580)
N-terminal N-acetyl-L-Asp-L-Asp-L-Asp residue (cpd38132): formula C14H15N3O10R, charge -3; SMILES *C(=O)[C@H](CC(=O)[O-])NC(=O)[C@H](CC(=O)[O-])NC(=O)[C@H](CC(=O)[O-])NC(C)=O; synonyms an N-terminal N-acetyl-L-aspartyl-L-aspartyl-L-aspartyl-[actin]; MetaCyc NAc-DDD-Actin; ChEBI 141604; reaction: Acetyl-CoA + N-terminal L-Asp-L-Asp-L-Asp residue <=> CoA + H+ + N-terminal N-acetyl-L-Asp-L-Asp-L-Asp residue (rxn58061)
N-terminal N-acetyl-L-Glu-L-Glu-L-Glu residue (cpd38133): formula C17H21N3O10R, charge -3; SMILES *C(=O)[C@H](CCC(=O)[O-])NC(=O)[C@H](CCC(=O)[O-])NC(=O)[C@H](CCC(=O)[O-])NC(C)=O; synonyms an N-terminal N-acetyl-L-glutamyl-L-glutamyl-L-glutamyl-[actin]; MetaCyc NAc-EEE-Actin; ChEBI 141606; reaction: Acetyl-CoA + N-terminal L-Glu-L-Glu-L-Glu residue <=> CoA + H+ + N-terminal N-acetyl-L-Glu-L-Glu-L-Glu residue (rxn59580)
N-terminal L-(Asp/Glu)3 residue (cpd38134): formula C6H8N3O3R4, charge 1; SMILES *C(=O)[C@H](*)NC(=O)[C@H](*)NC(=O)[C@H](*)[NH3+]; synonyms N-terminal L-(D/E)3 residue; ChEBI 141607
N-terminal N-acetyl-L-(Asp/Glu)3 residue (cpd38135): formula C8H9N3O4R4, charge 0; SMILES *C(=O)[C@H](*)NC(=O)[C@H](*)NC(=O)[C@H](*)NC(C)=O; synonyms N-terminal N-acetyl-L-(D/E)3 residue; ChEBI 141608
3-methoxycatechol (cpd38136): formula C7H8O3, charge 0; SMILES COc1cccc(O)c1O; InChIKey LPYUENQFPVNPHY-UHFFFAOYSA-N; synonyms 1,2-dihydroxy-3-methoxybenzene; 1-O-methylpyrogallol; 2,3-dihydroxyanisole; 3-methoxy-o-hydroquinone; 3-methoxybenzene-1,2-diol; 3-methoxypyrocatechol; 6-methoxycatechol; pyrogallol 1-methyl ether; ChEBI 141700; reaction: O2 + 3-methoxycatechol + reduced [NADH--hemoprotein reductase] <=> H2O + Formaldehyde + H+ + Pyrogallol + oxidized [NADH--hemoprotein reductase] (rxn54288)
guaethol (cpd38137): formula C8H10O2, charge 0; SMILES CCOc1ccccc1O; InChIKey MOEFFSWKSMRFRQ-UHFFFAOYSA-N; synonyms 1-hydroxy-2-ethoxybenzene; 2-ethoxyphenol; 2-ethyloxyphenol; catechol monoethyl ether; guethol; o-ethoxyphenol; pyrocatechol monoethyl ether; ChEBI 141701; reaction: O2 + guaethol + reduced [NADH--hemoprotein reductase] <=> H2O + H+ + Acetaldehyde + Catechol + oxidized [NADH--hemoprotein reductase] (rxn54289)
2-methylanisole (cpd38138): formula C8H10O, charge 0; SMILES COc1ccccc1C; InChIKey DTFKRVXLBCAIOZ-UHFFFAOYSA-N; synonyms 1-methoxy-2-methylbenzene; 2-methoxytoluene; 2-methylmethoxybenzene; methyl o-cresyl ether; methyl o-tolyl ether; o-cresol methyl ether; o-cresyl methyl ether; o-methoxytoluene; ChEBI 141702; reaction: O2 + 2-methylanisole + reduced [NADH--hemoprotein reductase] <=> H2O + Formaldehyde + H+ + o-Cresol + oxidized [NADH--hemoprotein reductase] (rxn54290)
2,3-dihydroxydodecanoate (cpd38140): formula C12H23O4, charge -1; SMILES CCCCCCCCCC(O)C(O)C(=O)[O-]; InChIKey JJIJQULYODNGKJ-UHFFFAOYSA-M; synonyms 2,3-dihydroxylaurate; ChEBI 141780; reaction: H2O2 + 2-hydroxydodecanoate => H2O + 2,3-dihydroxydodecanoate (rxn54296)
beta-D-Gal-(1->3)-beta-D-GalNAc-(1->3)-alpha-D-Gal-(1->4)-beta-D-Gal-(1->4)-D-Glc (cpd38142): formula C32H55NO26, charge 0; SMILES CC(=O)N[C@H]1[C@H](O[C@H]2[C@@H](O)[C@@H](CO)O[C@H](O[C@@H]3[C@H](O)[C@@H](O)[C@H](O[C@H]4[C@H](O)[C@@H](O)C(O)O[C@@H]4CO)O[C@@H]3CO)[C@@H]2O)O[C@H](CO)[C@H](O)[C@@H]1O[C@@H]1O[C@H](CO)[C@H](O)[C@H](O)[C@H]1O; InChIKey UPMYJLDHPCCTMK-RBZMJFMESA-N; synonyms Gal(b1-3)GalNAc(b1-3)Gal(a1-4)Gal(b1-4)Glc; Galb1-3GalNAcb1-3Gala1-4Galb1-4Glc; Galbeta1,3GalNAcbeta1,3Galalpha1,4Galbeta1,4Glc; Galpbeta1-3GalpNAcbeta1-3Galpalpha1-4Galpbeta1-4Glcp; WURCS=2.0/4,5,4/[a2122h-1x_1-5][a2112h-1b_1-5][a2112h-1a_1-5][a2112h-1b_1-5_2*NCC/3=O]/1-2-3-4-2/a4-b1_b4-c1_c3-d1_d3-e1; beta-D-galacto-hexopyranosyl-(1->3)-2-acetamido-2-deoxy-beta-D-galacto-hexopyranosyl-(1->3)-alpha-D-galacto-hexopyranosyl-(1->4)-beta-D-galacto-hexopyranosyl-(1->4)-D-gluco-hexopyranose; beta-D-galactopyranosyl-(1->3)-2-acetamido-2-deoxy-beta-D-galactopyranosyl-(1->3)-alpha-D-galactopyranosyl-(1->4)-beta-D-galactopyranosyl-(1->4)-D-glucopyranose; beta-D-galactosyl-(1->3)-N-acetyl-D-glucosaminyl-(1->3)-alpha-D-galactosyl-(1->4)-beta-D-galactosyl-(1->4)-beta-D-glucose; ChEBI 141842; reaction: H2O + Galactosylgloboside <=> beta-D-Gal-(1->3)-beta-D-GalNAc-(1->3)-alpha-D-Gal-(1->4)-beta-D-Gal-(1->4)-D-Glc + an N-acyl-sphingoid base (rxn55891)
(5S)-5-hydroxy-L-lysine residue (cpd38143): formula C6H14N2O2R2, charge 2; SMILES *[NH2+][C@@H](CC[C@H](O)C[NH3+])C(*)=O; synonyms (2S,5S)-5-hydroxylysine residue; (2S,5S)-5-hydroxylysinium residue; ChEBI 141843
5'-phospho-guanosine-ribonucleotide residue (cpd38144): formula C15H18N5O14P2R2, charge -3; SMILES *O[C@H]1[C@@H](O)[C@H](*)O[C@@H]1COP(=O)([O-])O[C@H]1[C@@H](O)[C@H](n2cnc3c(=O)[nH]c(N)nc32)O[C@@H]1COP(=O)([O-])[O-]; ChEBI 141847
5'-NTP-ribonucleotide residue (cpd38145): formula C10H15O19P4R3, charge -4; SMILES *O[C@H]1[C@@H](O)[C@H](*)O[C@@H]1COP(=O)([O-])O[C@H]1[C@@H](O)[C@H](*)O[C@@H]1COP(=O)([O-])OP(=O)([O-])OP(=O)([O-])O; ChEBI 141855
5'-phospho-ribonucleoside-ribonucleotide residue (cpd38146): formula C10H14O13P2R3, charge -3; SMILES *O[C@H]1[C@@H](O)[C@H](*)O[C@@H]1COP(=O)([O-])O[C@H]1[C@@H](O)[C@H](*)O[C@@H]1COP(=O)([O-])[O-]; ChEBI 141856
a 2-hydroxyflavanone (cpd38147): formula C15H2O3R10, charge 0; SMILES *c1c(*)c(*)c(C2(O)Oc3c(*)c(*)c(*)c(*)c3C(=O)C2*)c(*)c1*; ChEBI 141992; reaction: O2 + a flavanone + reduced [NADPH--hemoprotein reductase] <=> H2O + H+ + a 2-hydroxyflavanone + oxidized [NADPH--hemoprotein reductase] (rxn54318)
(2S)-2-hydroxynaringenin (cpd38148): formula C15H12O6, charge 0; SMILES O=C1C[C@@](O)(c2ccc(O)cc2)Oc2cc(O)cc(O)c21; InChIKey NFENYLPEYDNIMO-HNNXBMFYSA-N; synonyms (2S)-2,5,7-trihydroxy-2-(4-hydroxyphenyl)-2,3-dihydro-4H-chromen-4-one; (S)-2-hydroxynaringenin; ChEBI 141994; reaction: O2 + Naringenin + reduced [NADPH--hemoprotein reductase] <=> H2O + H+ + (2S)-2-hydroxynaringenin + oxidized [NADPH--hemoprotein reductase] (rxn54319)
(2S)-2-hydroxyeriodictyol (cpd38149): formula C15H12O7, charge 0; SMILES O=C1C[C@@](O)(c2ccc(O)c(O)c2)Oc2cc(O)cc(O)c21; InChIKey WBHCYFXEVWJBEE-HNNXBMFYSA-N; synonyms (2S)-2-(3,4-dihydroxyphenyl)-2,5,7-trihydroxy-2,3-dihydro-4H-chromen-4-one; ChEBI 141995; reaction: O2 + Eriodictyol + reduced [NADPH--hemoprotein reductase] <=> H2O + H+ + (2S)-2-hydroxyeriodictyol + oxidized [NADPH--hemoprotein reductase] (rxn54321)
(2S)-2-hydroxypinocembrin (cpd38150): formula C15H12O5, charge 0; SMILES O=C1C[C@@](O)(c2ccccc2)Oc2cc(O)cc(O)c21; InChIKey KRSTWHCNVMDXQW-HNNXBMFYSA-N; synonyms (2S)-2,5,7-trihydroxy-2-phenyl-2,3-dihydro-4H-chromen-4-one; (2S)-2,5,7-trihydroxy-2-phenyl-3H-chromen-4-one; (S)-2-hydroxypinocembrin; 2beta-5,7-trihydroxyflavanone; ChEBI 141996; reaction: O2 + Pinocembrin + reduced [NADPH--hemoprotein reductase] <=> H2O + H+ + (2S)-2-hydroxypinocembrin + oxidized [NADPH--hemoprotein reductase] (rxn54320)
O-[S-(4a,5-dihydro-ML-236C carboxy)pantetheine-4'-phosphoryl]-L-serine residue (cpd38151): formula C32H54N3O11PR2S, charge 0; SMILES *[NH2+][C@@H](COP(=O)([O-])OCC(C)(C)[C@@H](O)C(=O)NCCC(=O)NCCSC(=O)C[C@H](O)C[C@H](O)CC[C@@H]1[C@H]2CCCC[C@@H]2C=C[C@@H]1C)C(*)=O; ChEBI 142039